(2E,6E)-farnesyl-diphosphate diphosphate-lyase (cyclizing, beta-copaene-forming)
KEGG reaction R10006

Equation
trans,trans-Farnesyl diphosphate <=> beta-Copaene + Diphosphate

Compounds
  Diphosphate (C00013, H4P2O7)
  trans,trans-Farnesyl diphosphate (C00448, C15H28O7P2)
  beta-Copaene (C20274, C15H24)

Substrate-product pairs
  trans,trans-Farnesyl diphosphate / beta-Copaene (RC02991)

Enzymes
  beta-copaene synthase (EC 4.2.3.127)

Cross-references
  RHEA: 33114
